Equation: (-)-lariciresinol + NADP(+) = (-)-pinoresinol + NADPH + H(+)
Participants:
- (-)-lariciresinol [(−)-lariciresinol]: CHEBI:67244; formula C20H24O6, charge 0; SMILES COc1cc(C[C@@H]2CO[C@@H](c3ccc(O)c(OC)c3)[C@@H]2CO)ccc1O
- NADP(+) [NADP(3−)]: CHEBI:58349; formula C21H25N7O17P3, charge -3; SMILES NC(=O)c1ccc[n+]([C@@H]2O[C@H](COP(=O)([O-])OP(=O)([O-])OC[C@H]3O[C@@H](n4cnc5c(N)ncnc54)[C@H](OP(=O)([O-])[O-])[C@@H]3O)[C@@H](O)[C@H]2O)c1
- (-)-pinoresinol [(−)-pinoresinol]: CHEBI:67245; formula C20H22O6, charge 0; SMILES COc1cc([C@@H]2OC[C@@H]3[C@H]2CO[C@H]3c2ccc(O)c(OC)c2)ccc1O
- NADPH [NADPH(4−)]: CHEBI:57783; formula C21H26N7O17P3, charge -4; SMILES NC(=O)C1=CN([C@@H]2O[C@H](COP(=O)([O-])OP(=O)([O-])OC[C@H]3O[C@@H](n4cnc5c(N)ncnc54)[C@H](OP(=O)([O-])[O-])[C@@H]3O)[C@@H](O)[C@H]2O)C=CC1
- H(+) [hydron]: CHEBI:15378; formula H, charge 1; SMILES [H+]
Reaction SMILES (left to right): COC1=CC(C[C@@H]2CO[C@@H](C3=CC(OC)=C(O)C=C3)[C@@H]2CO)=CC=C1O.NC(=O)C1=CC=C[N+]([C@@H]2O[C@H](COP(=O)([O-])OP(=O)([O-])OC[C@H]3O[C@@H](N4C=NC5=C4N=CN=C5N)[C@H](OP(=O)([O-])[O-])[C@@H]3O)[C@@H](O)[C@H]2O)=C1>>[H][C@@]12CO[C@@H](C3=CC(OC)=C(O)C=C3)[C@]1([H])CO[C@H]2C1=CC=C(O)C(OC)=C1.NC(=O)C1=CN([C@@H]2O[C@H](COP(=O)([O-])OP(=O)([O-])OC[C@H]3O[C@@H](N4C=NC5=C4N=CN=C5N)[C@H](OP(=O)([O-])[O-])[C@@H]3O)[C@@H](O)[C@H]2O)C=CC1.[H+]
Status: approved, chemically balanced.

Enzymes curated in Swiss-Prot (6 proteins, 3 organisms):
- Arabidopsis thaliana (Mouse-ear cress): PRR1 (Q9FVQ6; experimental; PMID:18347017); PRR2 (Q9SVP6; experimental; PMID:18347017)
- Linum usitatissimum (Flax) (Linum humile): PLR_Lu1 (Q4R0H9; experimental; PMID:15949826)
- Thuja plicata (Western red-cedar) (Giant arborvitae): (Q9LD00); PLR_Tp2 (Q9LD13; experimental; PMID:9872995); PLR_Tp1 (Q9LD14; experimental; PMID:9872995)

Literature: PMID:17257599, PMID:9872995

Enzyme classification: EC 1.23.1.3, (-)-pinoresinol reductase
Gene Ontology function: GO:0010283 pinoresinol reductase activity
Cross-references: MetaCyc RXN-8683; KEGG R10227
Rhea entry RHEA:34427.
